MNXR176143: ASP1

Reaction: a beta-amyloid precursor protein (MNXM10790) = a beta-cleaved C-terminal membrane-associated APP peptide (MNXM10792) + a beta-cleaved soluble APP peptide (MNXM10793)
Not balanced or not checked.
Compounds:
- a beta-amyloid precursor protein (MNXM10790; metacycM:Beta-amyloid-precursor-proteins)
- a beta-cleaved C-terminal membrane-associated APP peptide (MNXM10792; metacycM:Beta-cleaved-C-terminal-APP-Peptide)
- a beta-cleaved soluble APP peptide (MNXM10793; metacycM:Beta-cleaved-soluble-APP)
EC numbers: 3.4.23.45 (memapsin 1)

The same reaction in each source database:
- ModelSEED rxn22057 (ASP1; Down region aspartic protease; RXN-11701.c; beta-secretase; beta-site Alzheimer's amyloid precursor protein cleaving enzyme 2 (BACE2); memapsin 1): Beta-amyloid-precursor-proteins = Beta-cleaved-C-terminal-APP-Peptide + Beta-cleaved-soluble-APP
